# Tequatrovirus HNH endonuclease
KEGG ortholog K27647

[Functional classification]
KEGG Orthology (KO) > Not Included in Pathway or Brite > Unclassified: genetic information processing > Viral proteins
